Organism: Homo sapiens
Source: CollecTRI2
Regulator class: other regulator or complex
Content: signed links from curated resources and from text mining of abstracts (ExTRI2); counts in brackets are statements of an increase or a decrease

Repressed targets (1):
- ITGA7 (integrin subunit alpha 7): SIGNOR (0 up, 3 down); PMID 16129691

Regulator: EEF1D (eukaryotic translation elongation factor 1 delta)
